# MADS_TRANSCRIPTION_FACTOR_FAMILY

Organism: Arabidopsis thaliana
Source: PlantGSEA

MADS Transcription Factor Family

Genes (105):
- AG (K-box region and MADS-box transcription factor family protein)
- AGL101 (AGAMOUS-like 101)
- AGL102 (AGAMOUS-like 102)
- AGL103 (AGAMOUS-like 103)
- AGL104 (AGAMOUS-like 104)
- AGL12 (AGAMOUS-like 12)
- AGL13 (AGAMOUS-like 13)
- AGL14 (AGAMOUS-like 14)
- AGL15 (AGAMOUS-like 15)
- AGL16 (AGAMOUS-like 16)
- AGL17 (AGAMOUS-like 17)
- AGL18 (AGAMOUS-like 18)
- AGL19 (AGAMOUS-like 19)
- AGL20 (AGAMOUS-like 20)
- AGL21 (AGAMOUS-like 21)
- AGL23 (AGAMOUS-like 23)
- AGL24 (AGAMOUS-like 24)
- AGL28 (AGAMOUS-like 28)
- AGL29 (AGAMOUS-like 29)
- AGL30 (AGAMOUS-like 30)
- AGL31 (AGAMOUS-like 31)
- AGL33 (AGAMOUS-like 33)
- AGL36 (AGAMOUS-like 36)
- AGL38 (AGAMOUS-like 38)
- AGL39 (AGAMOUS-like 39)
- AGL41 (AGAMOUS-like 41)
- AGL42 (AGAMOUS-like 42)
- AGL43 (AGAMOUS-like 43)
- AGL44 (AGAMOUS-like 44)
- AGL46 (AGAMOUS-like 46)
- AGL48 (AGAMOUS-like 48)
- AGL49 (AGAMOUS-like 49)
- AGL50 (AGAMOUS-like 50)
- AGL52 (AGAMOUS-like 52)
- AGL53 (AGAMOUS-like 53)
- AGL54 (AGAMOUS-like 54)
- AGL55 (AGAMOUS-like 55)
- AGL56 (AGAMOUS-like-56)
- AGL57 (AGAMOUS-like 57)
- AGL58 (AGAMOUS-like 58)
- AGL59 (AGAMOUS-like 59)
- AGL6 (AGAMOUS-like 6)
- AGL61 (AGAMOUS-like 61)
- AGL62 (AGAMOUS-like 62)
- AGL65 (AGAMOUS-like 65)
- AGL66 (AGAMOUS-like 66)
- AGL67 (AGAMOUS-like 67)
- AGL71 (AGAMOUS-like 71)
- AGL72 (K-box region and MADS-box transcription factor family protein)
- AGL75 (AGAMOUS-like 75)
- AGL76 (AGAMOUS-like 76)
- AGL77 (AGAMOUS-like 77)
- AGL78 (AGAMOUS-like 78)
- AGL79 (AGAMOUS-like 79)
- AGL8 (AGAMOUS-like 8)
- AGL80 (AGAMOUS-like 80)
- AGL81 (AGAMOUS-like 81)
- AGL82 (AGAMOUS-like 82)
- AGL83 (AGAMOUS-like 83)
- AGL85 (AGAMOUS-like 85)
- AGL86 (AGAMOUS-like 86)
- AGL87 (AGAMOUS-like 87)
- AGL89 (AGAMOUS-like 89)
- AGL90 (AGAMOUS-like 90)
- AGL91 (AGAMOUS-like 91)
- AGL92 (AGAMOUS-like 92)
- AGL93 (AGAMOUS-like 93)
- AGL94 (AGAMOUS-like 94)
- AGL95 (AGAMOUS-like 95)
- AGL96 (AGAMOUS-like 96)
- AGL97 (AGAMOUS-like 97)
- AGL98 (AGAMOUS-like 98)
- AGL99 (AGAMOUS-like 99)
- AP1 (K-box region and MADS-box transcription factor family protein)
- AP3 (K-box region and MADS-box transcription factor family protein)
- AT1G17310 (MADS-box transcription factor family protein)
- AT1G29960 (Peptidase S24/S26A/S26B/S26C family protein)
- AT1G33070 (MADS-box family protein)
- AT1G48150 (MADS-box transcription factor family protein)
- AT1G72350 (MADS-box transcription factor family protein)
- AT3G05860 (MADS-box transcription factor family protein)
- AT4G36590 (MADS-box transcription factor family protein)
- AT5G26630 (MADS-box transcription factor family protein)
- AT5G37420 (hypothetical protein (DUF577))
- AT5G38620 (MADS-box transcription factor family protein)
- AT5G49420 (MADS-box transcription factor family protein)
- AT5G55690 (MADS-box transcription factor family protein)
- CAL (K-box region and MADS-box transcription factor family protein)
- FLC (K-box region and MADS-box transcription factor family protein)
- GOA (GORDITA)
- MAF1 (K-box region and MADS-box transcription factor family protein)
- MAF3 (K-box region and MADS-box transcription factor family protein)
- MAF4 (K-box region and MADS-box transcription factor family protein)
- MAF5 (K-box region/MADS-box transcription factor family protein)
- PHE1 (MADS-box transcription factor family protein)
- PI (K-box region and MADS-box transcription factor family protein)
- SEP1 (K-box region and MADS-box transcription factor family protein)
- SEP2 (K-box region and MADS-box transcription factor family protein)
- SEP3 (K-box region and MADS-box transcription factor family protein)
- SEP4 (K-box region and MADS-box transcription factor family protein)
- SHP1 (K-box region and MADS-box transcription factor family protein)
- SHP2 (K-box region and MADS-box transcription factor family protein)
- STK (K-box region and MADS-box transcription factor family protein)
- SVP (K-box region and MADS-box transcription factor family protein)
- TT16 (K-box region and MADS-box transcription factor family protein)

Collection: other
